Escherichia coli K-12 MG1655: enzymatic reactions outside pathways, EC 1.5

Source: EcoCyc

Reactions:
- FAD + NADH + 2 H+ => FADH2 + NAD+ (EC 1.5.1.37; RXN-8506)
   enzyme: FAD reductase, encoded by fre (b3844); Km FAD 1.6 µM, NADH 301 µM; kcat NADH 28 /s; evidence: experimental, PMID 10373427, 12177066. Note: The Kd for FAD is 29 nM; the Kd for FMN is 1.5 µM [PMID 12177066].
   enzyme: FAD reductase (NADH), encoded by ahpF (b0606); evidence: experimental, PMID 36588932. Note: AhpF was found to have the activity of EC 1.5.1.37, providing reduced FADH2 for a recombinant tryptophan 7-halogenase (RebH) enzyme at a comparable level to the native flavin reductase Reb F [PMID 36588932].
- FMN + NADH + 2 H+ => FMNH2 + NAD+ (EC 1.5.1.42; RXN-9510)
   enzyme: FMN reductase, encoded by rutF (b1007); evidence: experimental, PMID 20400551, 20369853
- riboflavin + NAD(P)H + 2 H+ => reduced riboflavin + NAD(P)+ (EC 1.5.1.41; RXN-12445)
   enzyme: riboflavin reductase, encoded by fre (b3844); evidence: experimental, PMID 3305505
- 6,7-dihydrobiopterin + NAD(P)H + H+ => tetrahydrobiopterin + NAD(P)+ (EC 1.5.1.34; 1.5.1.34-RXN)
   enzyme: dihydropteridine reductase, encoded by hmp (b2552); cofactors: ferroheme b, FAD; evidence: experimental, PMID 2034230
   enzyme: dihydropteridine reductase, encoded by nfsB (b0578); cofactors: FAD; inhibited by methotrexate (competitive); Km NADPH 290 µM, NADH 91 µM, quinonoid dihydro-(6H)-neopterin 1050 µM, dihydro-(6H)-monapterin 1320 µM, 6-methyldihydro-(6H)-pterin 128 µM, cis-6-7-dimethyldihydro-(6H)-pterin 525 µM; kcat NADPH 1.07 /s, NADH 3.36 /s, quinonoid dihydro-(6H)-neopterin 0.58 /s, cis-6-7-dimethyldihydro-(6H)-pterin 0.66 /s; evidence: experimental, PMID 3060113. Note: Monapterin is the major pterin present in extracts prepared from E. coli lysates - traces of biopterin were also identified [PMID 3060113]. The physiological relevance of dihydropteridine reductase (DHPR) activity in E. coli is not clear.
- oxygen + H2O + N-methyl-L-tryptophan => L-tryptophan + hydrogen peroxide + formaldehyde (EC 1.5.3.2; RXN0-301)
   enzyme: N-methyl-L-tryptophan oxidase, encoded by solA (b1059); cofactors: FAD; inhibited by N-benzylglycine (competitive), benzoate (competitive); Km sarcosine 45000 µM, N-methyl-L-tryptophan 370 µM, oxygen 610 µM; kcat N-methyl-L-tryptophan 77 /s; evidence: experimental, PMID 8973328, 10220347, 11170472, 11170473, 12549903, 18186483, 21526853. Note: The Kcat of the enzyme for sarcosine is about 2% of the Kcat for N-methyltryptophan, and the Km for sarcosine is 176-fold higher than the Km for N-methyltryptophan [PMID 15723552].
- NAD(P)H + FMN + 2 H+ => NAD(P)+ + FMNH2 (EC 1.5.1.39; FMNREDUCT-RXN)
   enzyme: FMN reductase, encoded by fre (b3844); inhibited by lumichrome (competitive), FAD (competitive), AMP (noncompetitive), NADP+ (noncompetitive), NADP+ (competitive), AMP (competitive), lumichrome (noncompetitive), iodoacetate, N-ethylmaleimide; Km FMN 2 µM; evidence: experimental, PMID 3305505, 8530465. Note: FAD can act as the electron acceptor, but only using NADH as the electron donor [PMID 10373427]. FAD acts as an inhibitor of Fre in the reduction of FMN by NADPH; inhibition is competitive with respect to FMN and mixed with respect to NADPH [PMID 12177066].
- 2 H+ + riboflavin + NADPH => reduced riboflavin + NADP+ (EC 1.5.1.30; NADPH-DEHYDROGENASE-FLAVIN-RXN)
   enzyme: riboflavin reductase, encoded by fre (b3844); inhibited by AMP, lumichrome, iodoacetate, adenosine-2',5'-bisphosphate (competitive), N-ethylmaleimide; Km reduced β-nicotinamide D-ribonucleotide 113 µM, NADPH 32 µM, riboflavin 2.4 µM, NADH 8 µM, NADPH 30 µM, NADH 9 µM, riboflavin 2.5 µM, FMN 2.2 µM, NADH 25 µM, FMN 2 µM, riboflavin 1.6 µM, NADPH 43 µM; kcat reduced β-nicotinamide D-ribonucleotide 85 /s, NADH 31 /s, NADPH 63 /s, FMN 2.68333 /s, riboflavin 52.4 /s; evidence: experimental, PMID 3305505, 8530465, 8647136, 8663185, 9718311, 10373427. Note: AMP is a competitive inhibitor with respect to NADPH and a noncompetitive inhibitor with respect to riboflavin. Lumichrome is an uncompetitive inhibitor with respect to NADPH and a competitive inhibitor with respect to riboflavin [PMID 8530465, 10373427].
   enzyme: flavin reductase, encoded by cysJ (b2764); cofactors: FAD, FMN; inhibited by NADP+ (competitive), dibenziodolium; Km riboflavin 14 µM, NADPH 25 µM; evidence: experimental, PMID 8360156, 8001563, 7657631, 10455035. Note: The flavin in this equation is a free flavin and not one of the flavin prosthetic groups [PMID 8360156].
- L-aspartate + fumarate => H+ + 2-iminosuccinate + succinate (EC 1.5.98; RXN-9772)
   enzyme: L-aspartate oxidase, encoded by nadB (b2574); cofactors: FAD; evidence: experimental, PMID 8706750, 20149100, 12200425
